Reaction class: O1a-O2b:*-P1b:C1b-C1b; O2b-O1a:P1b-*:C1y-C1y; P1b-P1b:O2b+*-*+O2b:O1c+O1c+O1c-O1c+O1c+O1c
KEGG reaction class RC00408 (atom-type changes at the reaction centre, the different atoms and the matched atoms)

## Substrate-product pairs
* N-Acetyl-D-glucosamine 6-phosphate / N-Acetyl-alpha-D-glucosamine 1-phosphate
* D-Mannose 6-phosphate / D-Mannose 1-phosphate
* 2-Deoxy-D-ribose 1-phosphate / 2-Deoxy-D-ribose 5-phosphate
* D-Glucose 1-phosphate / alpha-D-Glucose 6-phosphate
* alpha-D-Hexose 1-phosphate / alpha-D-Hexose 6-phosphate
* D-Glucosamine 6-phosphate / alpha-D-Glucosamine 1-phosphate
* D-Galactosamine 6-phosphate / alpha-D-Galactosamine 1-phosphate
* D-Glucose 6-phosphate / D-Glucose 1-phosphate
* 1-epi-Valienol 7-phosphate / 1-epi-Valienol 1-phosphate
* D-Glucose 6-phosphate / beta-D-Glucose 1-phosphate
* D-Ribose 5-phosphate / alpha-D-Ribose 1-phosphate
* beta-D-Glucose 1-phosphate / beta-D-Glucose 6-phosphate

## Reactions
* N-Acetyl-D-glucosamine 6-phosphate <=> N-Acetyl-alpha-D-glucosamine 1-phosphate (R08193)
* D-Mannose 6-phosphate <=> D-Mannose 1-phosphate (R01818)
* 2-Deoxy-D-ribose 1-phosphate <=> 2-Deoxy-D-ribose 5-phosphate (R02749)
* D-Glucose 1-phosphate <=> alpha-D-Glucose 6-phosphate (R00959)
* alpha-D-Hexose 1-phosphate <=> alpha-D-Hexose 6-phosphate (R03319)
* alpha-D-Glucosamine 1-phosphate <=> D-Glucosamine 6-phosphate (R02060)
* D-Galactosamine 6-phosphate <=> alpha-D-Galactosamine 1-phosphate (R12221)
* D-Glucose 1-phosphate <=> D-Glucose 6-phosphate (R08639)
* 1-epi-Valienol 7-phosphate <=> 1-epi-Valienol 1-phosphate (R11249)
* beta-D-Glucose 1-phosphate <=> D-Glucose 6-phosphate (R11310)
* alpha-D-Ribose 1-phosphate <=> D-Ribose 5-phosphate (R01057)
* beta-D-Glucose 1-phosphate <=> beta-D-Glucose 6-phosphate (R02728)

## Pathways
* Glycolysis / Gluconeogenesis (rn00010)
* Pentose phosphate pathway (rn00030)
* Fructose and mannose metabolism (rn00051)
* Galactose metabolism (rn00052)
* Purine metabolism (rn00230)
* Starch and sucrose metabolism (rn00500)
* Amino sugar and nucleotide sugar metabolism (rn00520)
* Streptomycin biosynthesis (rn00521)
* Acarbose and validamycin biosynthesis (rn00525)
* Metabolic pathways (rn01100)
* Biosynthesis of secondary metabolites (rn01110)
* Microbial metabolism in diverse environments (rn01120)
* Biosynthesis of cofactors (rn01240)
* Biosynthesis of nucleotide sugars (rn01250)

## Orthologs
* phosphoglucomutase [EC:5.4.2.2] (K01835)
* phosphoacetylglucosamine mutase [EC:5.4.2.3] (K01836)
* beta-phosphoglucomutase [EC:5.4.2.6] (K01838)
* phosphopentomutase [EC:5.4.2.7] (K01839)
* phosphomannomutase [EC:5.4.2.8] (K01840)
* phosphoglucosamine mutase [EC:5.4.2.10] (K03431)
* phosphomannomutase / phosphoglucomutase [EC:5.4.2.8 5.4.2.2] (K15778)
* phosphoglucomutase / phosphopentomutase [EC:5.4.2.2 5.4.2.7] (K15779)
* mannose-1-phosphate guanylyltransferase / phosphomannomutase [EC:2.7.7.13 5.4.2.8] (K16881)
* phosphomannomutase [EC:5.4.2.8] (K17497)
* putative phosphohexomutase / phosphatase (K20439)
* phosphopentomutase [EC:5.4.2.7] (K22199)
* phosphogalactosamine/phosphoglucosamine mutase [EC:5.4.2.13 5.4.2.10] (K28126)
